Text mining of the figure suggests these Homo sapiens genes: H2AX, AD5, RNF168, XRCC4, LIG4, ATM, RNF8, ATR, AD12, STAT3, ATRIP

Caption: Interactions between DNA tumour viruses and the DNA damage response. DNA tumour viruses manipulate or harness PIKK signalling for viral benefit. (a) ATM signalling is activated in response to double-strand DNA breaks (DSBs). The MRN sensor responds to DSBs and activates ATM phosphorylation of downstream substrates. MRN can be targeted by some viruses (e.g. adenovirus), while other viruses recruit the complex to viral replication centres (VRC). Some viruses activate and harness ATM signalling for efficient infection. (b) Signalling through DNA-PK is activated by recognition of DSBs by the Ku70/Ku80 complex and results in DNA repair by non-homologous end joining. Adenovirus suppresses the DNA-PK pathway in multiple ways. (c) The ATR pathway responds to prolonged exposed single-stranded DNA. Adenovirus, Kaposi's sarcoma-associated herpesvirus (KSHV) and Epstein-Barr virus (EBV) inhibit components of the ATR pathway, but ATR proteins associate with replication centres of several viruses. (d) The γ-herpesviruses KSHV and EBV activate the ATM pathway for lytic reactivation, but inhibit ATM to establish latency. Examples of viral proteins known to target these pathways are indicated.
Paper: Take your PIKK: tumour viruses and DNA damage response pathways. Neha J. Pancholi, et al. Philos Trans R Soc Lond B Biol Sci. 2017 Oct 19;372(1732):20160269. PMC5597736, Figure 1
Pathway figure: Interactions between DNA tumour viruses and the DNA damage response
